Organism: Homo sapiens
Source: CollecTRI
Content: signed transcription factor to target gene interactions collected from curated and text-mined resources

Activated targets (6):
- PAX3 (paired box 3): GEREDB; PMID 14736747
- POU5F1 (POU class 5 homeobox 1): ExTRI, NTNU curated (sign from the factor's usual mode); PMID 21385842
- ME1 (malic enzyme 1): NTNU curated (sign from the factor's usual mode); PMID 22190458
- EGFR (epidermal growth factor receptor): ExTRI, NTNU curated; PMID 2768275, 3393529, 7742531
- PCYT1A (phosphate cytidylyltransferase 1A, choline): ExTRI, GEREDB, NTNU curated; PMID 11279002, 12642588
- TP53 (tumor protein p53): ExTRI, NTNU curated; PMID 10446138

Transcription factor: TEAD2 (TEA domain transcription factor 2)
